Caption: Summary of CIPK14 or/and WHIRLY1/3 mediated pathways in chloroplasts, including light reaction, chlorophyll metabolism, ROS scavenging, malate biosynthesis, calvin cycle, and protein metabolism. The solid lines indicate a direct pathway, the dashed lines indicate a hypothetic connection.
Paper: Comparative Proteomic Analysis of Coregulation of CIPK14 and WHIRLY1/3 Mediated Pale Yellowing of Leaves in Arabidopsis. Zhe Guan, et al. Int J Mol Sci. 2018 Aug;19(8):2231. PMC6121582, F7
Pathway figure: Summary of CIPK14 or/and WHIRLY1/3 mediated pathways in chloroplasts, including light reaction, chlorophyll metabolism, ROS scavenging, malate biosynthesis, calvin cycle, and protein metabolism
